BusR regulon
Lactococcus lactis subsp. lactis Il1403, RegPrecise 3

Biological process: Betaine utilization
Effector: Betaine
Regulator family: GntR/Others
Regulator locus tag: L75633
Regulog: BusR - Streptococcaceae
Regulator type: Transcription factor
Regulation mode: repressor
Size: 2 genes in 1 operons
Method: comparative genomics reconstruction; positions are relative to the first gene's start codon

Regulated operons:
- busA-busB. Site: AGTGACTACATATTGTTATTATTGAGTGGTCACT at -155 (score 7.9). Genes: busA (L74195): Glycine betaine ABC transporter, ATP-binding protein; busB (L72477): Glycine betaine ABC transporter system, substrate binding and permease protein.
